# DRC3
Organism: Homo sapiens
Identifier: Q9H069
Protein name: Dynein regulatory complex subunit 3

Regulation collected from pathway and interaction resources:
- AR (Androgen receptor) regulates transcription of DRC3 [HTRIdb; PMID 20610535]

Intercellular roles and location: intracellular